SIVA1 (SIVA1, apoptosis-inducing factor)
Signalling relations curated in SPIKE. Organism: Homo sapiens.

Upstream: ABL2 activates (+) SIVA1 by phosphorylation. Mice [Colicelli 2010, PMID 20841568] [Cao 2001, PMID 11278261]
Interacts with: CD27 (Y2H) [PMID 9177220]; PMP22 (Y2H) [PMID 16683188]; GCOM1 (Y2H) [PMID 16169070]; BCL2L1 [PMID 14739602]